Caption: A schematic diagram of different trafficking routes of endoplasmic reticulum (ER)‐synthesized proteins ER proteins can be transported to the vacuole, plasma membrane or extracellular space through the conserved ER‐to‐Golgi secretory pathway. Some storage proteins such as prolamins from cereal plants can form protein bodies as an independent organelle in maturing seeds. Precursors of other storage proteins form aggregates upon synthesis on the ER and develop into precursor‐accumulating (PAC) vesicles for direct trafficking into the protein storage vacuole for further processing in a Golgi‐independent manner. Some of these storage protein precursors may leave the ER for the Golgi apparatus but are recruited back to the PAC vesicles through the action of the vacuolar sorting receptor PV72. Upon synthesis in the ER, amino acid sequence KDEL‐tailed Cys proteases are stored in specialized ER‐derived vesicles (ERDVs) variously known as precursor protease vesicles (PPVs), ricinosomes and KDEL‐tailed Cys protease‐accumulating vesicles (KVs) as inactive proenzymes but are activated into mature enzymes after transport to the vacuole to promote programmed cell death (PCD). ER bodies from Brassicales accumulate a family of β‐glucosidases with a myrosinase activity that can get access to glucosinolates from the vacuole upon tissue damage to produce toxic compounds as mustard bombs against herbivores and pathogens. PM, plasma membrane; MVB, multivesicular body; TGN, trans‐Golgi network.
Paper: Specialized endoplasmic reticulum‐derived vesicles in plants: Functional diversity, evolution, and biotechnological exploitation. Xie Li, et al. J Integr Plant Biol. 2022 Apr;64(4):821-835. PMC9314129, F1
Pathway figure: Specialized endoplasmic reticulum‐derived vesicles in plants: Functional diversity, evolution, and biotechnological exploitation
